PAK1
Organism: Homo sapiens

Complexes listed under this subunit:
PAK1, ARHGEF7 [PDB; PDB:1zsg]
ARHGEF7-GIT2-PAK1 complex: PAK1, ARHGEF7, GIT2 [CORUM; PMID 11157752]
PAK1 x4 [PDB; PDB:6b16, PDB:5kbr, PDB:4o0r, PDB:4zji, PDB:9n4u, PDB:5dew, PDB:5dey, PDB:4o0t]